BBX (bobby sox homolog (Drosophila))
Signalling relations curated in SPIKE. Organism: Homo sapiens.

- Upstream: PRKDC regulates (effect not stated) BBX by phosphorylation [Olsen 2010, PMID 20068231]